SynGO synapse annotation of Grk2
GO-CAM causal activity model. Organism: Rattus norvegicus.
Rationale: Fig.7: "High-resolution light and electron microscopic localization of beta-ARK immunoreactivity in rat brain" - "Ultrastructurally, betaARK1 and betaARK2 immunoreactivities were present both in association with postsynaptic densities and, presynaptically, within axon terminals (Fig. 7). Postsynaptic and presynaptic localizations of betaARK1 and betaARK2 are both found in various brain regions, with postsynaptic distributions generally predominating. Subcellular distributions within the stiaturn are illustrated to emphasize that the betaARK isozymes may be presynaptic as well as postsynaptic.". Experimental description: - "High-resolution light and electron microscopic localization of @ARK immunoreactivity in rat brain. "

Annotated activities:
1. activity of Grk2 [PMID 1403099]
   occurs in: presynapse (part of neocortex) [PMID 1403099]
2. activity of Grk2 [PMID 1403099]
   occurs in: presynapse (part of striatum) [PMID 1403099]

Gene products: Grk2